# 3-beta-D-glucosyl-D-glucose:phosphate alpha-D-glucosyltransferase
KEGG reaction R06058

## Equation
Laminaribiose + Orthophosphate <=> D-Glucose + D-Glucose 1-phosphate

## Compounds
Orthophosphate (C00009, H3PO4)
D-Glucose (C00031, C6H12O6)
D-Glucose 1-phosphate (C00103, C6H13O9P)

## Enzymes
laminaribiose phosphorylase (EC 2.4.1.31)

## Comment
Same as: R00953
